Relations of Homo sapiens OR56A3 in Comparative Toxicogenomics Database, through Pathway Commons
Gene-to-gene relations here were derived automatically, often by joining two papers through a shared chemical. They need not mean that one gene acts on the other.

OR56A3 is affected by CGP 52608 [PMID 28238834]; valproic acid [PMID 29154799].
OR56A3 is in a complex with RORA.